Organism: Saccharomyces cerevisiae S288C
Source: YHTP2008, clusters from affinity purification and mass spectrometry

Subunits:
1. ATG14
2. VPS15
3. VPS30
4. VPS34
5. VPS38

Related known complex: phosphatidylinositol (PtdIns) 3-kinase complex (functions in autophagy); phosphatidylinositol (PtdIns) 3-kinase complex (functions in CPY sorting)

Complex: High-throughput cluster 73